Organism: Buchnera aphidicola subsp. Acyrthosiphon pisum (strain Tuc7)

Sub-pathway: (S)-dihydroorotate from bicarbonate
Step 2 of 3: Aspartate carbamoyltransferase catalytic subunit, gene pyrB (BUAPTUC7_363), UniProt B8D7Q6, EC 2.1.3.2
  carbamoyl phosphate + L-aspartate = N-carbamoyl-L-aspartate + phosphate + H(+) [RHEA:20013]
  Function: Catalyzes the condensation of carbamoyl phosphate and aspartate to form carbamoyl aspartate and inorganic phosphate, the committed step in the de novo pyrimidine nucleotide biosynthesis pathway.
  Evidence for the pathway: by sequence model
Step 3 of 3: Dihydroorotase, gene pyrC (BUAPTUC7_329), UniProt B8D7M3, EC 3.5.2.3
  (S)-dihydroorotate + H2O = N-carbamoyl-L-aspartate + H(+) [RHEA:24296]
  Cofactors: Zn(2+)
  Function: Catalyzes the reversible cyclization of carbamoyl aspartate to dihydroorotate.
  Evidence for the pathway: by sequence model

Sub-pathway: UMP from orotate
Step 1 of 2: Orotate phosphoribosyltransferase, gene pyrE (BUAPTUC7_553), UniProt B8D880, EC 2.4.2.10
  orotidine 5'-phosphate + diphosphate = orotate + 5-phospho-alpha-D-ribose 1-diphosphate [RHEA:10380]
  Cofactors: Mg(2+)
  Evidence for the pathway: by sequence model
Step 2 of 2: Orotidine 5'-phosphate decarboxylase, gene pyrF (BUAPTUC7_267), UniProt B8D7G7, EC 4.1.1.23
  orotidine 5'-phosphate + H(+) = UMP + CO2 [RHEA:11596]
  Function: Catalyzes the decarboxylation of orotidine 5'-monophosphate (OMP) to uridine 5'-monophosphate (UMP).
  Evidence for the pathway: by sequence model

Pathway: UMP biosynthesis via de novo pathway (pyrimidine metabolism) in Buchnera aphidicola subsp. Acyrthosiphon pisum (strain Tuc7).
